Type: small molecule
Organism: Homo sapiens

Targets:
[this small molecule] up-regulates the quantity of 6-phospho-D-gluconate (small molecule) as its precursor. PMID 31586547

Regulator: 6-O-phosphono-D-glucono-1,5-lactone
Identifier: CHEBI:16938